ydaO-yuaA regulon
Cyanothece sp. PCC 7425, RegPrecise 3

Biological process: Cell wall metabolism; Osmotic stress response
Regulator family: RF00379
Regulog: ydaO-yuaA - Cyanobacteria
Regulator type: RNA regulatory element
Size: 2 genes in 2 operons
Method: comparative genomics reconstruction; positions are relative to the first gene's start codon

Regulated operons:
- COG1055. Element: TAATCCGTCAGCCTA... at -280 (score 65.8). Genes: COG1055 (Cyan7425_5261): Na+/H+ antiporter NhaD and related arsenite permeases, COG1055.
- PF00582. Element: TCGAACAAGTCAGCC... at -264 (score 54.5). Genes: PF00582 (Cyan7425_4306): Hypothetical protein.
